Source: MetaCyc pathway diagram

Processes:
1. D-ribitol + NAD+ <=> H+ + NADH + D-ribulose
   catalysed by: EltD; RtlA; ribitol dehydrogenase; RbtD (inhibited by p-chloromercuribenzoate, o-phenanthroline, L-dithiothreitol, diethyldithiocarbamate, Hg2+, 2-mercaptoethanol); sorbitol dehydrogenase
2. ATP + D-ribulose <=> H+ + ADP + D-ribulose 5-phosphate
   catalysed by: YDR109C; RbtK; FGGY carbohydrate kinase domain-containing protein [cell]; RtlB; DarK

The pathway described above is: ribitol degradation I

Identifier: RIBITOLUTIL-PWY
